MNXR112549: R09109

Reaction: Palustradienal = Palustradienol
Not balanced or not checked.
Compounds:
- Palustradienal (MNXM7620; chebi:81595), C20H30O, charge 0, SMILES CC(C)C1=CC2=C(CC1)[C@@]1(C)CCC[C@@](C)(C=O)[C@@H]1CC2
- Palustradienol (MNXM7621; chebi:81594), C20H32O, charge 0, SMILES CC(C)C1=CC2=C(CC1)[C@@]1(C)CCC[C@@](C)(CO)[C@@H]1CC2
EC numbers: 1.14.13.-

The same reaction in each source database:
- KEGG R09109: Palustradienol <=> Palustradienal
- ModelSEED rxn15974 (R09109): Palustradienol = 2 H+ + Palustradienal
